Altered amino acid and TCA cycle metabolism present in newborn cardiac tissue immediately following birth (A) and fetal serum before birth (B) due to chronic maternal cortisol exposure in late gestation
Chronic maternal cortisol excess during late gestation leads to metabolic alterations in the newborn heart. Jacquelyn M. Walejko, et al. Am J Physiol Endocrinol Metab. 2019 Mar 1;316(3):E546-E556. PMC6459297, F3

Altered amino acid and TCA cycle metabolism present in newborn cardiac tissue immediately following birth (A) and fetal serum before birth (B) due to chronic maternal cortisol exposure in late gestation. Citrate was significantly diminished in cortisol (CORT) serum at 0–2 days before delivery, while citrulline was significantly elevated in CORT serum at 3–6 days before delivery. Branched-chain amino acids (BCAA) degradation was significantly enriched in fetal serum following overrepresentation analysis (ORA), with BCAA and 3-hydroxyisobutyrate (both elevated in CORT serum) contributing to this pathway. Metabolites in red are significantly elevated in CORT compared with control specimens, while metabolites in blue are significantly elevated in control compared with CORT specimens. Solid arrows (→) reflect single enzymatic steps, while dashed arrows (- ->) reflect multiple enzymatic steps. Dashed lines with circles (- -•) reflect associations observed in the literature with no direct relationship.
